copper-bound copper ligand (cpd47077) in ModelSEED biochemistry

formula CuR, charge 0; SMILES [*][Cu]

Synonyms: Cu+2-CuL

MetaCyc CPD3O-4153

Formed in:
- copper-bound copper ligand [outside] <=> copper-bound copper ligand [inside] (rxn59272)